MNXR195244: lipid-phosphate phosphatase

Reaction: H(+) + (2E,6E,10E)-geranylgeranyl phosphate + phosphate = (2E,6E,10E)-geranylgeranyl diphosphate + H2O
Mass and charge balanced.
EC numbers: 3.1.3.76 (lipid-phosphate phosphatase)

The same reaction in each source database:
- Rhea 68008: (2E,6E,10E)-geranylgeranyl diphosphate + H2O = (2E,6E,10E)-geranylgeranyl phosphate + phosphate + H(+)
- SABIO-RK 15873: H2O + Geranylgeranyl diphosphate = Phosphate + Geranylgeranyl phosphate
